Type: protein
Organism: Homo sapiens

Targets:
1. [this protein] up-regulates the activity of GNA13 by binding. PMID 37742189
2. [this protein] up-regulates the activity of GNA14 by binding. PMID 31160049
3. [this protein] up-regulates the activity of GNA15 by binding. PMID 37742189
4. [this protein] up-regulates the activity of GNAI1 by binding. PMID 31160049
5. [this protein] up-regulates the activity of GNAI3 by binding. PMID 31160049
6. [this protein] up-regulates the activity of GNAL by binding. PMID 31160049
7. [this protein] up-regulates the activity of GNAO1 by binding. PMID 31160049, PMID 37742189
8. [this protein] up-regulates the activity of GNAQ by binding. PMID 31160049, PMID 37742189
9. [this protein] up-regulates the activity of GNAS by binding. PMID 31160049
10. [this protein] up-regulates the activity of GNAZ by binding. PMID 31160049

Regulator: TACR1
Identifier: P25103
Protein name: Substance-P receptor